Data on one enzyme class from the literature (BRENDA)

Reaction and mechanism:
- benzoyl-CoA + NADPH + H+ + O2 = 2,3-epoxy-2,3-dihydrobenzoyl-CoA + NADP+ + H2O (epoxidation starts with the binding of the O2 molecule to the diferrous center to generate a diferric peroxide complex, followed by concerted O-O bond cleavage and epoxide formation. Two different pathways have been located, leading to (2S,3R)-epoxy and (2R,3S)-epoxy products. The barrier difference is 2.8 kcal/mol, corresponding to a diastereomeric excess of about 99:1. Further isomerization from epoxide to phenol has quite a high barrier, which cannot compete with the product release step. After product release into solution, fast epoxide-oxepin isomerization and racemization can take place easily, leading to a racemic mixture of (2S,3R) and (2R,3S) products. The deoxygenation of epoxide to regenerate benzoyl-CoA by a diferrous form of the enzyme proceeds via a stepwise mechanism. The C2-O bond cleavage happens first, coupled with one electron transfer from one iron center to the substrate, to form a radical intermediate, which is followed by the second C3-O bond cleavage. The first step is rate-limiting. Reaction mechanism, modeling and simulations, detailed overview); Aromatoleum evansii [Liao 2015]
- benzoyl-CoA + NADPH + H+ + O2 = 2,3-epoxy-2,3-dihydrobenzoyl-CoA + NADP+ + H2O (molecular reaction mechanism analysis, different pathways are possible, detailed overview); Aromatoleum evansii [Rokob 2016]

Natural substrates and products:
- benzoyl-CoA epoxidase is a dinuclear iron enzyme that catalyzes the epoxidation reaction of the aromatic ring of benzoyl-CoA with chemo-, regio- and stereo-selectivity; Aromatoleum evansii, Aromatoleum evansii KB 740 [Rokob 2016]
- benzoyl-CoA epoxidase is a dinuclear iron enzyme that catalyzes the epoxidation reaction of the aromatic ring of benzoyl-CoA with chemo-, regio- and stereo-selectivity. The enzyme may also catalyze the deoxygenation reaction of epoxide, suggesting a unique bifunctionality among the diiron enzymes; Aromatoleum evansii [Liao 2015]
- benzoyl-CoA + NADPH + H+ + O2 -> 2,3-dihydro-2,3-dihydroxybenzoyl-CoA + NADP+ (the enzyme is involved in aerobic benzoate metabolism in Azoarcus evansii); Aromatoleum evansii, Aromatoleum evansii KB740 [Zaar 2004]
- benzoyl-CoA + NADPH + H+ + O2 -> 2,3-epoxy-2,3-dihydrobenzoyl-CoA + NADP+ + H2O; Aromatoleum evansii, Aromatoleum evansii KB740, Aromatoleum evansii KB 740 [Rather 2010, Rather 2011a, Rather 2011b, Liao 2015, Rokob 2016]
- benzoyl-CoA + NADPH + H+ + O2 -> ? (second step in aerobic benzoate metabolism, enzyme is induced by benzoate); Aromatoleum evansii [Mohamed 2001]

Substrates and products:
- BoxB functions as the oxygenase part of benzoyl-CoA oxygenase in conjunction with BoxA, the reductase component. BoxA functions as the reducing component of benzoyl-CoA oxygenase, which, upon binding of benzoyl-CoA, transfers two electrons to the ring in the course of dioxygenation; Aromatoleum evansii [Gescher 2002]
- no activity with benzoate or phenylacetyl-CoA; Aromatoleum evansii, Aromatoleum evansii KB740 [Zaar 2004]
- purified reductase component BoxA catalyses, in the absence of BoxB, the electron transfer from NADPH to free FAD with a rate of 17 mmol/min*mg protein. This activity is very high compared to the benzoyl-CoA conversion rate with purified BoxAB (0.29 mmol/min*mg BoxA). The reductase component BoxA oxidizes NADPH to transfer electrons, mediated by enzyme-bound FAD, to one or two of the [4Fe-4S] centres of the protein. The flow of electrons from NADPH to the artificial electron acceptor, free FAD, is greatly (10-fold) stimulated by binding of benzoyl-CoA to BoxA; Aromatoleum evansii [Mohamed 2001]
- 2-fluorobenzoyl-CoA + NADPH + H+ + O2 -> ? (83% of the activity with benzoyl-CoA); Aromatoleum evansii, Aromatoleum evansii KB740 [Zaar 2004]
- 4-fluorobenzoyl-CoA + NADPH + H+ + O2 -> ? (30% of the activity with benzoyl-CoA); Aromatoleum evansii, Aromatoleum evansii KB740 [Zaar 2004]
- benzoyl-CoA + NADPH + H+ + O2 -> 2,3-dihydro-2,3-dihydroxybenzoyl-CoA + NADP+ (no activity with NADH as electron donor); Aromatoleum evansii, Aromatoleum evansii KB740 [Zaar 2004]

Cofactors:
- [4Fe-4S]-center; Aromatoleum evansii [Rather 2011b]
- [4Fe-4S]-center (BoxA contains 2 ferredoxin-type [4Fe-4S] clusters); Aromatoleum evansii [Rather 2011a]
- FAD; Aromatoleum evansii [Rather 2010]
- FAD (BoxA contains FAD); Aromatoleum evansii [Rather 2011a]
- FAD (the reductase componment BoxA contains 0.72 mol flavin adenine dinucleotide. BoxA oxidizes NADPH to transfer electrons, mediated by enzyme-bound FAD, to one or two of the [4Fe-4S] centres of the protein. The flow of electrons from NADPH to the artificial electron acceptor, free FAD, is greatly (10-fold) stimulated by binding of benzoyl-CoA to BoxA); Aromatoleum evansii [Mohamed 2001]
- Fe-S center; Aromatoleum evansii [Rather 2010]
- NADPH; Aromatoleum evansii [Rather 2010, Rather 2011a, Rather 2011b, Liao 2015]
- NADPH (no activity with NADH); Aromatoleum evansii [Zaar 2004]
- NADPH (the reductase component BoxA oxidizes NADPH to transfer electrons, mediated by enzyme-bound FAD, to one or two of the [4Fe-4S] centres of the protein. The flow of electrons from NADPH to the artificial electron acceptor, free FAD, is greatly (10-fold) stimulated by binding of benzoyl-CoA to BoxA. No oxidation of NADH); Aromatoleum evansii [Mohamed 2001]

Metals and ions:
- Fe (BoxA is a homodimeric 46 kDa iron-sulfur-flavoprotein, which acts as reductase. BoxB is a monomeric iron-protein. Subunit BoxB contains 1.6 mol of iron per mol of protein, addition of 1 mM Fe2+ to the assays has no stimulatory or inhibitory effect on the catalytic turnover); Aromatoleum evansii [Zaar 2004]
- Fe (the reductase componment BoxA contains 10.4 to 18.4 mol of Fe, and 13.3 to 17.9 mol of acid-labile sulfur per mol of native protein, depending on the method of protein determination); Aromatoleum evansii [Mohamed 2001]
- Fe2+ (BoxB contains a diiron center); Aromatoleum evansii [Rather 2011a]
- Fe2+ (a non-heme diiron enzyme); Aromatoleum evansii [Rokob 2016]
- Fe2+ (a non-heme diiron enzyme. The two iron ions are bridged by a glutamate (Glu150). The first Fe2+ is ligated by a glutamate (Glu120) and a histidine (His153), while the second Fe2+ is ligated by an aspartate (Asp211), a glutamate (Glu240) and a histidine (His243)); Aromatoleum evansii [Liao 2015]
- Fe2+ (contains iron); Aromatoleum evansii [Rather 2010]
- Fe2+ (contains two irons per BoxB monomer); Aromatoleum evansii [Rather 2011b]

Activators (+):
- BoxC (addition of the putative ring cleaving enzyme BoxC leads to a several-fold acceleration of the initial rate and completes conversion of benzoyl-CoA. BoxC might facilitate the binding of BoxA to BoxB and thus lead to the observed rate increase); Aromatoleum evansii [Zaar 2004]
- BoxC protein; Aromatoleum evansii [Rather 2010]

Inhibitors (-):
- KCl (higher salt concentration (500 mM KCl) results in sixfold lower activity suggesting that the interaction of the protein components is affected by high salt concentration); Aromatoleum evansii [Zaar 2004]

KM:
- 0.03 mM for benzoyl-CoA (pH 8, 22°C, addition of the putative ring cleaving enzyme BoxC leads to a several-fold acceleration of the initial rate and completes conversion of benzoyl-CoA. Because of this complex behaviour of the oxygenase system, the apparent Km value for benzoyl-CoA can only be estimated from the time curve of benzoyl-CoA concentration in an assay mixture that contains BoxAB and the putative ring-cleaving enzyme BoxC. This curve shows a half-maximal rate at a benzoyl-CoA concentration of 0.03 mM); Aromatoleum evansii [Zaar 2004]

Function:
- benzoyl-CoA substrate forms two hydrogen bonds with Gln116, which in turn is hydrogen-bonded to Glu120. A number of other second-shell residues are also important for the orientation of the benzoyl moiety, including Thr119, Ser123, Phe193, Phe203, and Thr210. Optimized structure of the BoxB active site with the truncated benzoyl-CoA and O2 substrates bound, corresponding to the Michaelis complex, enzyme structure and reaction mechanism mechanics/molecular mechanics calculations and modeling, overview; Aromatoleum evansii [Liao 2015]
- usage of PDB ID 3PM5 for enzyme structure modeling and simulation, quantum mechanics/molecular mechanics calculations, overview. Four general pathways for oxidizing aromatic rings are determined; Aromatoleum evansii [Rokob 2016]

Localisation:
- cytosol; Aromatoleum evansii [Gescher 2002]

Source tissue:
- culture condition:benzoate-grown cell; Aromatoleum evansii [Mohamed 2001]

Subunits:
- 2 * 45883, component BoxA, calculated from sequence; Aromatoleum evansii [Mohamed 2001]
- 2 * 46000 (BoxA) + 50000 (BoxB), boxA/boxB system, BoxA is a homodimeric 46 kDa iron-sulfur-flavoprotein, which acts as reductase. BoxB is a monomeric iron-protein (50000-60000 Da, gel filtration. 50000 Da, SDS-PAGE); Aromatoleum evansii [Zaar 2004]
- 2 * 50000, component BoxA, SDS-PAGE; Aromatoleum evansii [Mohamed 2001]
- x + 55000 (benzoyl-CoA oxygenase component B) + x * 46000, (benzoyl-CoA oxygenase component A), BoxB functions as the oxygenase part of benzoyl-CoA oxygenase in conjunction with BoxA, the reductase component. BoxA functions as the reducing component of benzoyl-CoA oxygenase, which, upon binding of benzoyl-CoA, transfers two electrons to the ring in the course of dioxygenation, calculated from sequence; Aromatoleum evansii [Gescher 2002]
- monomer (1 * 54000, BoxB, SDS-PAGE); Aromatoleum evansii [Rather 2010]

Molecular weight:
- 45883 Da (2 * 45883, component BoxA, calculated from sequence); Aromatoleum evansii [Mohamed 2001]
- 46000 Da (2 * 46000 (BoxA) + 50000 (BoxB), boxA/boxB system, BoxA is a homodimeric 46 kDa iron-sulfur-flavoprotein, which acts as reductase. BoxB is a monomeric iron-protein (50000-60000 Da, gel filtration. 50000 Da, SDS-PAGE)); Aromatoleum evansii [Zaar 2004]
- 46000 Da (x + 55000 (benzoyl-CoA oxygenase component B) + x * 46000, (benzoyl-CoA oxygenase component A), BoxB functions as the oxygenase part of benzoyl-CoA oxygenase in conjunction with BoxA, the reductase component. BoxA functions as the reducing component of benzoyl-CoA oxygenase, which, upon binding of benzoyl-CoA, transfers two electrons to the ring in the course of dioxygenation, calculated from sequence); Aromatoleum evansii [Gescher 2002]
- 50000 Da (2 * 50000, component BoxA, SDS-PAGE); Aromatoleum evansii [Mohamed 2001]
- 54000 Da (1 * 54000, BoxB, SDS-PAGE); Aromatoleum evansii [Rather 2010]
- 98000 Da (BoxA, gel filtration); Aromatoleum evansii [Mohamed 2001]

pH optimum:
- 8; Aromatoleum evansii [Zaar 2004]

Temperature optimum:
- 22 °C (assay at); Aromatoleum evansii [Zaar 2004]

pI:
- 5.59 (benzoyl-CoA oxygenase component A, calculated from sequence); Aromatoleum evansii [Gescher 2002]
- 5.6 (calculated from sequence); Aromatoleum evansii [Zaar 2004]
- 5.6 (component BoxA, calculated from sequence); Aromatoleum evansii [Mohamed 2001]
- 5.62 (benzoyl-CoA oxygenase component B, calculated from sequence); Aromatoleum evansii [Gescher 2002]

Crystal structure:
- hanging drop vapor diffusion method, using 1.1 M NaH2PO4 and 0.2 M K2HPO4 as precipitant; Aromatoleum evansii [Rather 2011b]

Cloning:
- boxA gene; Aromatoleum evansii [Mohamed 2001]
- expressed in Escherichia coli DH5alpha cells; Aromatoleum evansii [Rather 2010]

Purification:
- BoxA; Aromatoleum evansii [Mohamed 2001]
- His6-tagged component B of benzoyl-CoA oxygenase, component A of benzoyl-CoA oxygenase; Aromatoleum evansii [Zaar 2004]
- Strep-Tactin Superflow column chromatography; Aromatoleum evansii [Rather 2010]
- Streptavidin affinity column chromatography and gel filtration; Aromatoleum evansii [Rather 2011b]

Enzyme: EC 1.14.13.208: benzoyl-CoA 2,3-epoxidase.
Synonyms: benzoyl coenzyme A epoxidase, benzoyl-CoA 2,3-dioxygenase, benzoyl-CoA dioxygenase/reductase, benzoyl-CoA epoxidase, benzoyl-CoA oxygenase, benzoyl-coenzyme A epoxidase, BoxA, BoxA/BoxB system, BoxAB, BoxB, BoxBA
MetaCyc pathways: benzoyl-CoA degradation I (aerobic)
Protein:
- Aromatoleum evansii, Aromatoleum evansii KB740, Aromatoleum evansii KB 740 [Mohamed 2001, Rather 2010, Rather 2011a, Rokob 2016]
- boxA (Q9AIX6), boxB (Q9AIX7) (Q9AIX6: subunit A, Q9AIX7: subunit B); Aromatoleum evansii, Aromatoleum evansii KB740 [Gescher 2002, Zaar 2004]
- boxB (Q9AIX7); Aromatoleum evansii [Rather 2011b, Liao 2015]
Names used:
- benzoyl coenzyme A epoxidase; Aromatoleum evansii [Rokob 2016]
- benzoyl-CoA dioxygenase/reductase; Aromatoleum evansii [Zaar 2004]
- benzoyl-CoA epoxidase; Aromatoleum evansii [Liao 2015, Rokob 2016]
- benzoyl-CoA oxygenase; Aromatoleum evansii [Mohamed 2001, Rather 2010]
- benzoyl-coenzyme A epoxidase; Aromatoleum evansii [Rather 2011a, Rather 2011b, Liao 2015]
- BoxA (reductase component of benzoyl-coenzyme A epoxidase); Aromatoleum evansii [Rather 2011a]
- BoxA (reductase subunit); Aromatoleum evansii [Rather 2011b]
- BoxA/BoxB system; Aromatoleum evansii [Zaar 2004]
- BoxAB; Aromatoleum evansii [Rather 2010]
- BoxB; Aromatoleum evansii [Liao 2015, Rokob 2016]
- BoxB (epoxidase component of benzoyl-coenzyme A epoxidase); Aromatoleum evansii [Rather 2011a]
- BoxB (epoxidase subunit); Aromatoleum evansii [Rather 2011b]
- BoxBA; Aromatoleum evansii [Zaar 2004]

References:
[Mohamed 2001] Mohamed, M.E.; Zaar, A.; Ebenau-Jehle, C.; Fuchs, G. Reinvestigation of a new type of aerobic benzoate metabolism in the proteobacterium Azoarcus evansii (2001), J. Bacteriol., 183, 1899-1908.
[Gescher 2002] Gescher, J.; Zaar, A.; Mohamed, M.; Schägger, H.; Fuchs, G. Genes coding for a new pathway of aerobic benzoate metabolism in Azoarcus evansii (2002), J. Bacteriol., 184, 6301-6315.
[Zaar 2004] Zaar, A.; Gescher, J.; Eisenreich, W.; Bacher, A.; Fuchs, G. New enzymes involved in aerobic benzoate metabolism in Azoarcus evansii (2004), Mol. Microbiol., 54, 223-238.
[Rather 2010] Rather, L.J.; Knapp, B.; Haehnel, W.; Fuchs, G. Coenzyme A-dependent aerobic metabolism of benzoate via epoxide formation (2010), J. Biol. Chem., 285, 20615-20624.
[Rather 2011a] Rather, L.J.; Bill, E.; Ismail, W.; Fuchs, G. The reducing component BoxA of benzoyl-coenzyme A epoxidase from Azoarcus evansii is a [4Fe-4S] protein (2011), Biochim. Biophys. Acta, 1814, 1609-1615.
[Rather 2011b] Rather, L.J.; Weinert, T.; Demmer, U.; Bill, E.; Ismail, W.; Fuchs, G.; Ermler, U. Structure and mechanism of the diiron benzoyl-coenzyme A epoxidase BoxB (2011), J. Biol. Chem., 286, 29241-29248.
[Liao 2015] Liao, R.; Siegbahn, P. Mechanism and selectivity of the dinuclear iron benzoyl-coenzyme A epoxidase BoxB (2015), Chem. Sci., 6, 2754-2764 .
[Rokob 2016] Rokob, T. Pathways for arene oxidation in non-heme diiron enzymes lessons from computational studies on benzoyl coenzyme A epoxidase (2016), J. Am. Chem. Soc., 138, 14623-14638 .